Fallon2000 - Interleukin-2 dynamics (BioModels BIOMD0000000665)

Organism: Homo sapiens
Publication: PMID 11027188
Annotated as: GO:0006897, Reactome R-HSA-449836

This a model from the article:
Computational model for effects of ligand/receptor binding properties on interleukin-2 trafficking dynamics and T cell proliferation response.
Fallon EM, Lauffenburger DA. Biotechnol Prog 2000 Sep-Oct;16(5):905-16 11027188 ,
Abstract:
Multisubunit cytokine receptors such as the heterotrimeric receptor for interleukin-2 (IL-2) are ubiquitous in hematopoeitic cell types of importance in biotechnology and are crucial regulators of cell proliferation and differentiation behavior. Dynamics of cytokine/receptor endocytic trafficking can significantly impact cell responses through effects of receptor down-regulation and ligand depletion, and in turn are governed by ligand/receptor binding properties. We describe here a computational model for trafficking dynamics of the IL-2 receptor (IL-2R) system, which is able to predict T cell proliferation responses to IL-2. This model comprises kinetic equations describing binding, internalization, and postendocytic sorting of IL-2 and IL-2R, including an experimentally derived dependence of cell proliferation rate on these properties. Computational results from this model predict that IL-2 depletion can be reduced by decreasing its binding affinity for the IL-2R betagamma subunit relative to the alpha subunit at endosomal pH, as a result of enhanced ligand sorting to recycling vis-a-vis degradation, and that an IL-2 analogue with such altered binding properties should exhibit increased potency for stimulating the T cell proliferation response. These results are in agreement with our recent experimental findings for the IL-2 analogue termed 2D1 [Fallon, E. M. et al. J. Biol. Chem. 2000, 275, 6790-6797]. Thus, this type of model may enable prediction of beneficial cytokine/receptor binding properties to aid development of molecular design criteria for improvements in applications such as in vivo cytokine therapies and in vitro hematopoietic cell bioreactors.
This model was taken from the CellML repository and automatically converted to SBML.
The original model was: Fallon EM, Lauffenburger DA. (2000) - version=1.0
The original CellML model was created by:
Catherine Lloyd
The University of Auckland

Compartments: compartment (size 1)

Species
- Rs: symbol Rs_0; initial 1500; UniProt P14784 IL2RB; UniProt P31785 IL2RG; NCIT:C104679; GO:0005886. Initial value of 1500 from paper
- Cs: symbol Cs_0; initial 1; UniProt P31785 IL2RG; UniProt P60568 IL2; UniProt P14784 IL2RB; GO:0005893; GO:0005886. SBML file uploaded with initial value set to 1
- Ri: symbol Ri_0; initial 300; UniProt P31785 IL2RG; UniProt P14784 IL2RB; NCIT:C104679; GO:0044424. Initial value of 300 from paper
- Ci: symbol Ci_0; initial 1; UniProt P31785 IL2RG; UniProt P60568 IL2; UniProt P14784 IL2RB; GO:0005893; GO:0044424. SBML file uploaded with initial value set to 1
- Li: symbol Li_0; initial 0.01; UniProt P60568 IL2; GO:0044424. SBML file uploaded with initial value set to 0.01
- Ld: symbol Ld_0; initial 1; UniProt P60568 IL2. SBML file uploaded with initial value set to 1
- L: symbol L_0; initial 10; UniProt P60568 IL2; GO:0005615. SBML file uploaded with initial value set to 10
- Y: symbol Y_0; initial 2.5e+08; fixed; BTO:0000782

Reactions
1. Receptor binding to Ligand: Rs => Cs
   modifier: L
   rate = COMpartment * modifier_function_1(kf, L_0, Rs_0)
   GO:0005134
2. Receptor/Ligand complex dissocation: Cs => Rs
   rate = COMpartment * kr * Cs_0
3. Upregulation of Receptor Synthesis: (nothing) => Rs
   modifier: Cs (raises the rate)
   rate = COMpartment * modifier_function_3(ksyn, Cs_0)
   GO:0032800
4. Receptor Internalisation: Rs => Ri
   rate = COMpartment * kt * Rs_0
   GO:0031623
5. Receptor Synthesis: (nothing) => Rs
   rate = COMpartment * Constant_flux__irreversible(Vs)
   GO:0032800
6. Endocytosis of Receptor/Ligand complex: Cs => Ci
   rate = COMpartment * ke * Cs_0
   GO:0006897
7. IL-2 binding to free BetaGamma heterodimer: Ri => Ci
   modifier: Li
   rate = COMpartment * modifier_function_1(kfe, Li_0, Ri_0)
   GO:0005134
8. Dissocation of IL-2/Heterodimer complex: Ci => Ri
   rate = COMpartment * kre * Ci_0
9. Degradation of heterodimer: Ri => (nothing)
   rate = COMpartment * kh * Ri_0
   GO:0032801
10. Degradation of IL-2/heterodimer complex: Ci => Ld
   rate = COMpartment * kh * Ci_0
11. IL-2 binding/dissociating: Li => (nothing)
   modifiers: Ri, Ci
   rate = COMpartment * function_for_Li(kf, Li_0, Ri_0, kre, Ci_0, Ve, NA)
12. Ligand recycling: Li => (nothing)
   rate = COMpartment * kx * Li_0
   NCIT:C126395
13. Ligand Binding/Dissociation/Recycling: L => (nothing)
   modifiers: Rs, Cs, Li, Y
   rate = COMpartment * function_for_L(kf, L_0, Rs_0, kr, Cs_0, kx, Li_0, Ve, NA, Y_0)
   GO:0019976, NCIT:C126395

Rules and equations
- kf = {kr / 11.1 if IL2 = 1; otherwise kr / 8.2}
- kre = {kr * 8 if IL2 = 1; otherwise kr * 5}
- kfe = {kre / 1000 if IL2 = 1; otherwise kre / 3000}
- d(Y_0)/dt = {(600 * Cs_0 / (250 + Cs_0) - 200) * 1000 if 600 * Cs_0 / (250 + Cs_0) - 200 > 0; otherwise 0}

Functions
- Constant_flux__irreversible(v) = v
- modifier_function_1(parameter, modifier, substrate) = parameter * modifier * substrate
- function_for_Li(kf, Li, Ri, kre, Ci, Ve, Na) = (kf * Li * Ri - kre * Ci) / (Ve * Na)
- function_for_L(kf, L, Rs, kr, Cs, kx, Li, Ve, Na, Y) = (kf * L * Rs - kr * Cs - kx * Li * Ve * Na) * Y / Na
- modifier_function_3(parameter, modifier) = parameter * modifier

Parameters
kr = 0.0138 1/(0.0166667*s); kt = 0.007 1/(0.0166667*s); Vs = 11 1/(0.0166667*s); ksyn = 0.0011 1/(0.0166667*s); ke = 0.04 1/(0.0166667*s); kx = 0.15 1/(0.0166667*s); kh = 0.035 1/(0.0166667*s); Ve = 1e-14 l; NA = 6.022e+11 1/Tmol; IL2 = 1 1